ABCD4 (ATP-binding cassette, sub-family D (ALD), member 4)
Signalling relations curated in SPIKE. Organism: Homo sapiens.

Interacts with: SARAF (Y2H) [PMID 16169070, 17145710]; DLEU1 (IP) [PMID 16169070]; XRCC6 (IP) [PMID 16169070]; PEA15 (IP) [PMID 16169070]